Pathway: polypeptide chain elongation
Organism: Deinococcus radiodurans (strain ATCC 13939 / DSM 20539 / JCM 16871 / CCUG 27074 / LMG 4051 / NBRC 15346 / NCIMB 9279 / VKM B-1422 / R1)

Class: Protein biosynthesis

Member: Elongation factor P, gene efp (DR_0119), UniProt Q9RY32
  Location: Cytoplasm
  Function: Involved in peptide bond synthesis. Stimulates efficient translation and peptide-bond synthesis on native or reconstituted 70S ribosomes in vitro. Probably functions indirectly by altering the affinity of the ribosome for aminoacyl-tRNA, thus increasing their reactivity as acceptors for peptidyl transferase.
  Evidence for the pathway: by sequence model
